Relations of Homo sapiens TSSK1B in HumanCyc, through Pathway Commons
Pathway Commons derived these pairs by rule from the database's reactions. Any PMIDs belong to those reactions, and may not test the pair.

TSSK1B catalyses a step that follows the step catalysed by OGA [PMID 11788610].